Cysteine Metabolism in Escherichia coli str. K-12 substr. W3110
Subsystem of iY75_1357, a genome-scale metabolic model of Escherichia coli str. K-12 substr. W3110. It holds 14 reactions and 25 genes.

- Cys Gly + H2O -> L-Cysteine + Glycine in the cytosol. Alanyl aminopeptidase (cys-gly) (EC 3.4.11.2, 3.4.13.18, 3.4.11.23, 3.4.11.1, 3.4.13.-), encoded by Y7U_RS01210 or pepN or Y7U_RS22145 or Y7U_RS13155.
- L-Cysteine + H2O -> Hydrogen sulfide + Ammonium + Pyruvate in the cytosol. Cysteine Desulfhydrase (EC 4.4.1.28, 4.4.1.8, 4.4.1.1), encoded by tnaA or Y7U_RS15600.
- O-Acetyl-L-serine + Hydrogen sulfide -> Acetate + L-Cysteine + H+ in the cytosol. Cysteine synthase (EC 2.5.1.47, 2.5.1.65), encoded by Y7U_RS12635 or cysM.
- Hydrogen cyanide + Mercaptopyruvate -> H+ + Pyruvate + Thiocyanate in the cytosol. 3-mercaptopyruvate sulfurtransferase (EC 2.8.1.2), encoded by sseA.
- ATP + GTP + H2O + Sulfate -> Adenosine 5'-phosphosulfate + GDP + Phosphate + Diphosphate in the cytosol. Sulfate adenyltransferase (EC 2.7.7.4), encoded by cysN and Y7U_RS14305.
- Adenosine 5'-phosphosulfate + ATP -> ADP + H+ + 3'-Phosphoadenylyl sulfate in the cytosol. Adenylyl-sulfate kinase (EC 2.7.1.25), encoded by Y7U_RS14295.
- 3'-Phosphoadenylyl sulfate + Reduced thioredoxin -> 2 H+ + Adenosine 3',5'-bisphosphate + Sulfite + Oxidized thioredoxin in the cytosol. Phosphoadenylyl-sulfate reductase (thioredoxin) (EC 1.8.4.8), encoded by (Y7U_RS14355 and Y7U_RS13480) or (Y7U_RS14355 and trxA).
- H2O + Adenosine 3',5'-bisphosphate -> AMP + Phosphate in the cytosol. 3',5'-bisphosphate nucleotidase (EC 3.1.3.7, 3.1.3.97), encoded by Y7U_RS21925.
- 5 H+ + 3 Nicotinamide adenine dinucleotide phosphate - reduced + Sulfite -> 3 H2O + Hydrogen sulfide + 3 Nicotinamide adenine dinucleotide phosphate in the cytosol. Sulfite reductase (NADPH2) (EC 1.8.1.2), encoded by Y7U_RS14360 and cysJ.
- Glutaredoxin (reduced) + 3'-Phosphoadenylyl sulfate -> Glutaredoxin (oxidized) + 2 H+ + Adenosine 3',5'-bisphosphate + Sulfite in the cytosol. Phosphoadenylyl-sulfate reductase (glutaredoxin) (EC 1.8.4.8), encoded by (Y7U_RS14355 and Y7U_RS04410) or (Y7U_RS14355 and Y7U_RS05560) or (Y7U_RS14355 and Y7U_RS08670) or (Y7U_RS14355 and Y7U_RS19065).
- Acetyl-CoA + L-Serine <-> O-Acetyl-L-serine + Coenzyme A in the cytosol. Serine O-acetyltransferase (EC 2.3.1.30), encoded by cysE.
- 2 Reduced glutathione + S-Sulfo-L-cysteine -> L-Cysteine + Oxidized glutathione + H+ + Sulfite in the cytosol. S-sulfo-L-cysteine sulfite lyase, no gene assigned.
- D-Cysteine + H2O -> Hydrogen sulfide + Ammonium + Pyruvate in the cytosol. D-cysteine desulfhydrase (EC 4.4.1.15), encoded by Y7U_RS10065.
- 3-Sulfino-L-alanine + 2 H+ -> L-Alanine + Sulfur dioxide in the cytosol. L-cysteine sulfinic acid desulfurase (EC 4.1.1.12, 4.4.1.1), encoded by Y7U_RS14600.

Genes: Y7U_RS14295, Y7U_RS01210, pepN, Y7U_RS22145, Y7U_RS13155, Y7U_RS21925, sseA, Y7U_RS14355, Y7U_RS13480, trxA, cysN, Y7U_RS14305, cysE, Y7U_RS14360, cysJ, Y7U_RS04410, Y7U_RS05560, Y7U_RS08670, Y7U_RS19065, Y7U_RS10065, tnaA, Y7U_RS15600, Y7U_RS12635, cysM, Y7U_RS14600